Organism: Burkholderia pseudomallei (strain 1106a)

Sub-pathway: (S)-dihydroorotate from bicarbonate
Step 2 of 3: Aspartate carbamoyltransferase catalytic subunit, gene pyrB (BURPS1106A_3145), UniProt A3NYG2, EC 2.1.3.2
  carbamoyl phosphate + L-aspartate = N-carbamoyl-L-aspartate + phosphate + H(+) [RHEA:20013]
  Evidence for the pathway: by sequence model

Sub-pathway: orotate from (S)-dihydroorotate (quinone route)
Step 1 of 1: Dihydroorotate dehydrogenase (quinone), gene pyrD (BURPS1106A_1825), UniProt A3NUS1, EC 1.3.5.2
  (S)-dihydroorotate + a quinone = orotate + a quinol [RHEA:30187]
  Cofactors: FMN
  Location: Cell membrane; Peripheral membrane protein
  Function: Catalyzes the conversion of dihydroorotate to orotate with quinone as electron acceptor.
  Evidence for the pathway: by sequence model

Pathway: UMP biosynthesis via de novo pathway (pyrimidine metabolism) in Burkholderia pseudomallei (strain 1106a).
